The Basigin (Basigin) Family (TC 8.A.23) (part 2 of 2)
======================================================

Transporter Classification Database family. Class 8: Accessory Factors Involved in Transport; subclass 8.A: Auxiliary transport proteins. Superfamily: Basigin-TREM2/PIGR Superfamily. 88 transport systems.

8.A.23.1.43  Vascular endothelial growth factor receptor 3,VGFR3, of 1363 aas and 2 TMSs, N-terminal and at residue 780.
Example: VGFR3 of Homo sapiens
Protein: FLT4 (P35916) - Vascular endothelial growth factor receptor 3 - Homo sapiens (Human) - 1 TMS - Secreted

8.A.23.1.44  Proto-oncogene tyrosine-protein kinase receptor, Ret, of 1114 aas and 2 TMSs. N-terminal and at residue 645. The cryoEM structure is available (Cai et al. 2022).
Example: RET of Homo sapiens
Protein: RET (P07949) - Proto-oncogene tyrosine-protein kinase receptor Ret - Homo sapiens (Human) - 3 TMS - Cell membrane / Single-pass type I membrane protein

8.A.23.1.45  Hepatocyte growth factor receptor, Met, of 1390 aas and 2 TMSs, one N-terminal and one at residue 945. A cryoEM strucure is available (Cai et al. 2022).
Example: MET of Homo sapiens
Protein: MET (P08581) - Hepatocyte growth factor receptor - Homo sapiens (Human) - Secreted

8.A.23.1.46  Epidermal growth factor receptor, EGFR, of 1210 aas and two TMSs, one N-terminal and one at residue 655. The CryoEM 3-d structure is available (Cai et al. 2022). Receptor tyrosine kinase binding ligands of the EGF family activate several signaling cascades to convert extracellular cues into appropriate cellular responses (Runkle et al. 2016). Two FDA-approved EGFR inhibitor drugs (lapatinib and afatinib) inside living cells and the changes in their cellular uptake upon the addition of organic cation transporter inhibitors have been reported (Wong et al. 2024). EGFR, a transmembrane protein commonly targeted by tyrosine kinase inhibitors (TKIs) as a front-line therapy for patients with many cancers including nonsmall cell lung cancer (NSCLC). Effective treatment requires efficient intracellular drug uptake and target binding, but despite the recent success in the development of new TKI drugs, TKI drugs are sequestered in lysosomes. Two Food and Drug Administration-approved EGFR inhibitory drugs (lapatinib and afatinib) inside living cells and the changes in their cellular uptake by facilitated diffusion upon the addition of organic cation transporter inhibitors has been recorded (Wong et al. 2024). Head and neck squamous cell carcinoma cells show increased EGFR levels as well as higher GLUT-1 and P-cadherin levels (van Schaik et al. 2024).
Example: EGFR of Homo sapiens
Protein: EGFR (P00533) - Epidermal growth factor receptor - Homo sapiens (Human) - 2 TMS - Secreted

8.A.23.1.47  Receptor tyrosine-protein kinase ErbB-2 or HERS of 1255 aas and one TMS at residue 350. A 3-d cryoEM structure is available (Cai et al. 2022).
Example: EbrB-2 of Homo sapiens
Protein: 301 (P03626) - Putative Gene 1 protein - Pseudomonas phage Pf3 (Bacteriophage Pf3) - 1 TMS - Host membrane / Single-pass membrane protein

8.A.23.1.48  Serine, threonine protein kinase B, BraF, of 766 aas and probably 0 TMSs. In thyroid cancer, BRAF V600E regulates the mitochondrial permeability transition through the pERK-pGSK-CypD pathway to resist death, providing intervention targets for BRAF V600E mutant tumours (Gao et al. 2022). Co-dependent regulation of p-BRAF and potassium channel KCNMA1 (TC# 1.A.1.3.10) levels drives glioma progression (Xie et al. 2023).
Example: BraF of Homo sapiens
Substrates: protein
Protein: BRAF (P15056) - Serine/threonine-protein kinase B-raf - Homo sapiens (Human) - 2 TMS - Nucleus

8.A.23.1.49  Neural cell adhesion molecule, NCAM, of 858 aas. This glycoprotein interacts with TrpC1, C4 and C5 to enhance their Ca2+ transport activities (Amores-Bonet et al. 2022)
Example: NCAM proteins of Homo sapiens
Protein: NCAM1 (P13591) - Neural cell adhesion molecule 1 - Homo sapiens (Human) - 1 TMS - Secreted

8.A.23.1.50  Ser/Thr protein kinase, WNK4, of 1243 aas and possibly 2 TMSs. Plays a role in the regulation of electrolyte homeostasis, cell signaling, survival and proliferation. It acts as an activator and inhibitor of sodium-coupled chloride cotransporters and potassium-coupled chloride cotransporters, respectively (Hoorn and de Baaij 2022).
Example: WNK4 of Homo sapiens
Substrates: protein
Protein: WNK4 (Q96J92) - Serine/threonine-protein kinase WNK4 - Homo sapiens (Human) - Cell junction

8.A.23.1.51  General control nonderepressible kinase 2 of 1699 aas and 0-2 TMSs. Also called eukaryotic translation initiation factor 2-alpha kinase, Gcn-2. Serine/threonine-protein kinase which phosphorylates the alpha subunit of eukaryotic translation-initiation factor 2 (eIF2alpha), leading to its inactivation and thus to a rapid reduction of translational initiation and repression of global protein synthesis.
Example: Gcn-2 of Caenorhabditis elegans
Substrates: protein
Protein: gcn-2 (D0Z5N4) - Eukaryotic translation initiation factor 2-alpha kinase gcn-2 - Caenorhabditis elegans

8.A.23.1.52  Receptor-interacting serine/threonine-protein kinase 3, RIPK3 of 518 aas and probably 0 TMSs. It modulates sarcoma through immune checkpoint HAVCR2 and regulates the TMC8 channel (TC# 1.A.17.4.11).
Example: RIPK3 of Homo sapiens
Substrates: protein
Protein: RIPK3 (Q9Y572) - Receptor-interacting serine/threonine-protein kinase 3 - Homo sapiens (Human) - Cytoplasm

8.A.23.1.53  Insulin-like growth factor 1 receptor (chain F) (IGF1R) of 952 aas, possibly with 4 N-terminal TMSs. It is antagonized by viral insulin/IGF-1-like peptides (e.g., VILP of 72 aas and no TMSs (Moreau et al. 2022).
Example: IGF-1 of Homo sapiens
Protein: 7U23_F - F Chain F, Insulin-like growth factor 1 receptor - Homo sapiens

8.A.23.1.54  Leucine-rich repeat serine/threonine-protein kinase 2, LRRK2 or PARK8, of 2527 aas. Plays an important role in recruiting SEC16A to endoplasmic reticulum exit sites (ERES) and in regulating ER to Golgi vesicle-mediated transport and ERES organization (Cho et al. 2014). It positively regulates autophagy through calcium-dependent activation of the CaMKK/AMPK signaling pathway (Gómez-Suaga et al. 2012).
Example: LRRK2 of Homo sapiens
Substrates: protein
Protein: LRRK2 (Q5S007) - Leucine-rich repeat serine/threonine-protein kinase 2 - Homo sapiens (Human) - Cytoplasmic vesicle

8.A.23.1.55  Platelet-derived growth factor receptor-like protein, DPGFRL, of 375 aas. It is a biomarker for endometriosis (EM), a common gynecological disorder that often leads to irregular menstruation and infertility (Jiang et al. 2022).
Example: DPGFRL of Homo sapiens
Protein: PDGFRL (Q15198) - Platelet-derived growth factor receptor-like protein - Homo sapiens (Human) - Secreted

8.A.23.1.56  V-set and transmembrane domain-containing protein 2-like (VSTM2L) of 204 aas and 1 N-terminal TMS. It is a crucial gene closely associated with ovarian cancer metastasis, progression, and prognosis (Li et al. 2023). VSTM2L protects prostate cancer cells against ferroptosis via inhibiting VDAC1 oligomerization and maintaining mitochondria homeostasis (Yang et al. 2025).
Example: VSTM2L of Homo sapiens
Protein: VSTM2L (Q96N03) - V-set and transmembrane domain-containing protein 2-like protein - Homo sapiens (Human)

8.A.23.1.57  Translation initiation factor 2-alpha kinase 3, PERK, of 1116 aas and at least 2 TMSs, one at the N-terminus and one at about residue 530. There are also three smaller peaks of hydrophobicity near the C-terminus of the protein that could be TMSs. It is a metabolic-stress sensing protein kinase that phosphorylates the alpha subunit of eukaryotic translation initiation factor 2 (EIF2S1/eIF-2-alpha) in response to various stress conditions. It is a key activator of the integrated stress response (ISR) required for adaptation to various stresses, such as the unfolded protein response (UPR) and low amino acid availability. EIF2S1/eIF-2-alpha phosphorylation in response to stress converts EIF2S1/eIF-2-alpha in a global protein synthesis inhibitor, leading to a global attenuation of cap-dependent translation, while concomitantly initiating the preferential translation of ISR-specific mRNAs, such as the transcriptional activators ATF4 and QRICH1, and hence allowing ATF4- and QRICH1-mediated reprogramming (You et al. 2021). PERK/ATF3-reduced ER stress in a high potassium environment suppresses tumor ferroptosis (Pu et al. 2023).
Example: PERK of Homo sapiens
Protein: EIF2AK3 (Q9NZJ5) - Eukaryotic translation initiation factor 2-alpha kinase 3 - Homo sapiens (Human) - 3 TMS - Endoplasmic reticulum membrane / Single-pass type I membrane protein

8.A.23.1.58  Transmembrane and immunoglobulin domain-containing protein 1, TMIGD(1), isoform 2 precursor of 218 aas with 1 N-terminal TMS plus one possible TMS at about residue 120. The functions of TMIGD1 have been reviewed and include those of a tumor supressor and an adhesion receptor (Thüring et al. 2023; Mu et al. 2022). Macrophage-derived exosomes promote intestinal mucosal barrier dysfunction in inflammatory bowel disease by regulating TMIGD1 via mircroRNA-223 (Chang et al. 2023). Decreased TMIGD1 aggravates colitis and intestinal barrier dysfunction via the BANF1-NF-kappaB pathway in Crohn's disease (Zhou et al. 2023).
Example: TMIGD1 of Homo sapiens
Protein: NP_001306871.1 - transmembrane and immunoglobulin domain-containing protein 1 isoform 2 precursor - Homo sapiens - 1 TMS

8.A.23.1.59  Roundabout homolog 2-like protein of 1319 aas and two TMSs, one at the N-terminus and one at about residues 880.
Example: Roundabout2 of Anopheles merus
Protein: xp_041775899.1 - Anopheles merus

8.A.23.1.60  Tyrosine-protein kinase transmembrane receptor, ROR1, of 937 aas and two TMSs, one at the N-terminus and one large hydrophobic peak at about residue 420. Extracellular vesicle-associated tyrosine kinase-like orphan receptors, ROR1 and ROR2, promote breast cancer progression (Irmer et al. 2023).
Example: ROR1 of Homo sapiens
Protein: ROR1 (Q01973) - Inactive tyrosine-protein kinase transmembrane receptor ROR1 - Homo sapiens (Human) - 1 TMS - Membrane / Single-pass type I membrane protein

8.A.23.1.61  Uncharacterized protein of 412 aas and 2 TMSs, one N-terminal and one near the C-terminus. NOTE: This family may be homologous to families 8.A.128 and 9.B.454, do these three families may conprise a Superfamily.
Example: UP of Dreissena polymorpha
Protein: XP_052212093.1 - uncharacterized protein LOC127831142 - Dreissena polymorpha - 1 TMS

8.A.23.1.62  Neural cell adhesion molecule L1, LICAM or CD171, of 1257 aas and 2 TMSs, N- and C-terminal. It is involved in the dynamics of cell adhesion and in the generation of transmembrane signals via tyrosine kinase receptors. During brain development, it is critical in multiple processes, including neuronal migration, axonal growth, fasciculation, and synaptogenesis. In the mature brain, it plays a role in the dynamics of neuronal structure and function, including synaptic plasticity (Schäfer et al. 2010). Interaction of L1CAM with LC3 is required for L1-dependent neurite outgrowth and neuronal survival (Loers et al. 2023).
Example: LICAM of Homo sapiens
Protein: L1CAM (P32004) - Neural cell adhesion molecule L1 - Homo sapiens (Human) - 1 TMS - Cell membrane / Single-pass type I membrane protein

8.A.23.1.63  Carcinoembryonic antigen-related cell adhesion molecule 6 preproprotein (CEACAM6) is of 344 aas and 1 C-terminal TMS. Non-coding microRNAs (miRNAs) play critical roles in tumor progression and hold promise as therapeutic agents for multiple cancers. MicroRNA 29a (miR-29a) is a tumor suppressor miRNA that inhibits cancer cell growth and tumor progression in non-small cell lung cancer. Carcinoembryonic antigen-related cell adhesion molecule 6 (CEACAM6), which plays an important role in lung cancer progression, has been identified as a target of miR-29a. Delivery of miR-29a to lung adenocarcinoma cells has therapeutic potential as a unique cancer treatment approach (Son et al. 2023).
Protein: NP_002474.4 - carcinoembryonic antigen-related cell adhesion molecule 6 preproprotein - Homo sapiens - 1 TMS

8.A.23.1.64  CD146, MCAM or MUC18 of 646 aas with 2 TMSs, N- and C-terminal. It plays a role in cell adhesion, and in cohesion of the endothelial monolayer at intercellular junctions in vascular tissues (Anfosso et al. 2001). Its expression may allow melanoma cells to interact with cellular elements of the vascular system, thereby enhancing hematogeneous tumor spread. It could be an adhesion molecule active in neural crest cells during embryonic development. It acts as a surface receptor that triggers tyrosine phosphorylation of FYN and PTK2/FAK1, and a transient increase in the intracellular calcium concentration (Johnson et al. 1993). It is a possible drug target for pheochromocytomas and paragangliomas (PPGLs), rare neuroendocrine tumors (Vit et al. 2023).
Example: CD146 of Homo sapiens
Protein: MCAM (P43121) - Cell surface glycoprotein MUC18 - Homo sapiens (Human) - 1 TMS - Membrane / Single-pass type I membrane protein

8.A.23.1.65  eIF-2-alpha kinase, GCN2, of 1648 aas and an undetermined number of putative TMSs, possibly none. It is a metabolic-stress-sensing protein kinase that phosphorylates the alpha subunit of eukaryotic translation initiation factor 2 (EIF2S1/eIF-2-alpha) in response to low amino acid availability (Lehman et al. 2015).
Example: GCN2 of Mus musculus
Substrates: protein
Protein: Eif2ak4 (Q9QZ05) - eIF-2-alpha kinase GCN2 - Mus musculus (Mouse) - 1 TMS - Cytoplasm

8.A.23.1.66  Platelet-derived growth factor receptor alpha, Pdgfra, of 1089 aas and 2 TMSs, one N-terminal and one at ~ residue 530. It is a tyrosine-protein kinase that acts as a cell-surface receptor for PDGFA, PDGFB and PDGFC and plays an essential role in the regulation of embryonic development, cell proliferation, survival and chemotaxis. Depending on the context, promotes or inhibits cell proliferation and cell migration. Plays an important role in the differentiation of bone marrow-derived mesenchymal stem cells. Required for normal skeleton development and cephalic closure during embryonic development (Griffin et al. 2003). See also TC# 2.A.1.1.28 (Zhang and Xu 2023).
Example: Pdgfra of Homo sapiens
Substrates: protein polypeptide chain, ATP
Protein: PDGFRA (P16234) - Platelet-derived growth factor receptor alpha - Homo sapiens (Human) - 3 TMS - Cell membrane / Single-pass type I membrane protein

8.A.23.1.67  Embigin precursor (also called GP70) of 328 aas and 2 TMSs, N- and C-terminal. Embigin stimulates several monocarboxylate transporters (MCTs) (see TC family 2.A.1.13) (Higuchi 2024).
Example: Embigin of Rattus norvegicus
Protein: Emb (O88775) - Embigin - Rattus norvegicus (Rat) - 1 TMS - Cell membrane / Single-pass type I membrane protein

8.A.23.1.68  Cell adhesion molecule 1, isoform A, CADM1 (TSLC-1; nectin-like protein 2) of 471 aas and 2 TMSs, N- and C-terminal. It regulates PIEZO1 (Koster et al. 2024). CADM1/SynCAM slows the inactivation kinetics of PIEZO1 with little effect on PIEZO2. Conversely, CADM1 knockdown accelerates inactivation of endogenous PIEZO1 in Neuro-2a cells. Systematic deletion of CADM1 domains indicates that the transmembrane region is critical for the observed effects on PIEZO1, suggesting that modulation of inactivation is mediated by interactions in or near the lipid bilayer (Koster et al. 2024).
Example: CADM1 of Mus musculus
Protein: Cadm1 (Q8R5M8) - Cell adhesion molecule 1 - Mus musculus (Mouse) - 2 TMS - Cell membrane / Single-pass type I membrane protein

8.A.23.1.69  Serine/threonine-protein kinase component of the WNK1-SPAK/OSR1 kinase cascade, which acts as a key regulator of blood pressure and regulatory volume increase by promoting ion influx (Boyd-Shiwarski et al. 2022). WNK1-dependent water influx is required for CD4+ T cell activation and T cell-dependent antibody responses (Biggs O'May et al. 2025). This protein contains 2382 aas and several potential TMSs. Phosphorylation of Na-K-Cl cotransporters SLC12A2/NKCC1 and SLC12A2/NKCC1 promotes their activation and ion influx; simultaneously, phosphorylation of K-Cl cotransporters SLC12A5/KCC2 and SLC12A6/KCC3 inhibits their activity, blocking ion efflux (Rinehart et al. 2009, Richardson et al. 2011). It also acts as a negative regulator of autophagy (Gallolu Kankanamalage et al. 2016).
Example: WNK1 of Homo sapiens
Substrates: ATP
Protein: WNK1 (Q9H4A3) - Serine/threonine-protein kinase WNK1 - Homo sapiens (Human) - Cytoplasm

8.A.23.1.70  Probable serine/threonine-protein kinase, WNK9. of 417 aas. OsWNK9 regulates the expression of key transcription factors, phytohormonal, and transporters genes to improve salinity stress tolerance in rice (Negi and Kumar 2025).
Example: WNK9 of Orisa sativa
Substrates: protein
Protein: WNK9 (Q2QXC6) - Probable serine/threonine-protein kinase WNK9 - Oryza sativa subsp. japonica (Rice)

8.A.23.1.71  
Protein: CADM2 (Q8N3J6) - Cell adhesion molecule 2 - Homo sapiens (Human)

8.A.23.1.72  
Protein: NP_001430546.1

8.A.23.2.1  T-cell surface glycoprotein, CD4, of 458 aas and 2 TMSs, N- and C-terminal. It is the receptor for HIV and other viruses (see family description) (Raphael et al. 2020).
Example: CD4 of Homo sapiens
Protein: CD4 (P01730) - T-cell surface glycoprotein CD4 - Homo sapiens (Human) - 1 TMS - Cell membrane / Single-pass type I membrane protein
Structures: 1CDH, 1CDI, 1CDJ, 1CDU, 1CDY, 1G9M, 1G9N, 1GC1, 1JL4, 1Q68, 1RZJ, 1RZK, 1WBR, 1WIO, 1WIP, 1WIQ, 2B4C, 2JKR, 2JKT, 2KLU, 2NXY, 2NXZ, 2NY0, 2NY1, 2NY2, 2NY3, 2NY4, 2NY5, 2NY6, 2QAD, 3B71, 3CD4, 3J70, 3JCB, 3JCC, 3JWD, 3JWO, 3LQA, 3O2D, 3S4S, 3S5L, 3T0E, 4H8W, 4JM2, 4P9H, 4Q6I, 4R2G, 4R4H, 4RQS, 5A7X, 5A8H, 5CAY, 5THR, 5U1F, 5VN3, 6CM3, 6EDU, 6L1Y, 6MEO, 6MET, 6QH6, 6QH7, 6U0L, 6U0N

8.A.23.2.2  CD4-like protein 2 of 429 aas and 2 TMSs, N- and C-terminal.
Example: CD4 of Ctenopharyngodon idella (grass carp)
Protein: ANY92101.1 - CD4-like protein 2 - Ctenopharyngodon idella - 1 TMS

8.A.23.2.3  Lymphocyte activation gene 3 protein of 487 aas and 2 TMSs, one N-terminal and one C-terminal.
Example: Lymphocyte activation protein of Thamnophis elegans (Western garter snake)
Protein: XP_032068351.1 - lymphocyte activation gene 3 protein - Thamnophis elegans - 1 TMS

8.A.23.2.4  Neural cell adhesion molecule 2-like protein of 496 aas and 2 TMSs, N- and C-terminal.
Example: Cell adhestion protein of Tachysurus fulvidraco (yellow cat fish)
Protein: XP_027005833.1 - neural cell adhesion molecule 2-like - Tachysurus fulvidraco - 1 TMS

8.A.23.2.5  Uncharacterized protein of 414 aas and 2 TMSs, N- and C-terminal.
Example: UP of Colinus virginianus (northern bobwhite)
Protein: OXB76276.1 - hypothetical protein H355_014684 - Colinus virginianus - 1 TMS

8.A.23.2.6  CD16A (FcγRIIIA, FCGR3A, FCG3, FCGR3, IGFR3) antiinflamatory protein of 254 aas and 2 TMSs, N- and C-terminal (Ben Mkaddem et al. 2014). It is a receptor for the Fc region of IgG. It binds complexed or aggregated IgG and also monomeric IgG and mediates antibody-dependent cellular cytotoxicity (ADCC) and other antibody-dependent responses, such as phagocytosis (Ferrara et al. 2011, Mizushima et al. 2011).
Example: CD16A of Homo sapiens
Protein: FCGR3A (P08637) - Low affinity immunoglobulin gamma Fc region receptor III-A - Homo sapiens (Human) - 1 TMS - Cell membrane / Single-pass type I membrane protein

8.A.23.2.7  CD16B of 233 aas and 2 TMSs, N- and C-terminal. It may serve as a trap for immune complexes in the peripheral circulation which does not activate neutrophils. Microinflammation status, involving CD16, observed in chronic kidney disease patients is associated with endothelial damage (Ramirez et al. 2007). A 3-d cryoEM strcuture is available (Cai et al. 2022).
Example: CD16B of Homo sapiens
Protein: FCGR3B (O75015) - Low affinity immunoglobulin gamma Fc region receptor III-B - Homo sapiens (Human) - 1 TMS - Cell membrane / Lipid-anchor

8.A.23.3.1  TMEM25 of 366 aas and up to 4 TMSs, scattered throughout the protein (N-terminal, C-terminal and at residues ~150 and 250. The expression of Tmem25 is strongly influenced by glutamate ionotropic receptor kainate type subunit 4, and it is primarily localized to late endosomes in neurons (Zhang et al. 2019). The effects of TMEM25 on neuronal excitability are likely mediated by N-methyl-D-aspartate receptors. TMEM25 affects the expression of the NR2B subunit and interacts with NR2B; both colocalize to late endosome compartments. TMEM25 induces acidification changes in lysosome compartments and accelerates the degradation of NR2B, and TMEM25 expression is decreased in brain tissues from patients with epilepsy and epileptic mice. TMEM25 overexpression attenuated the behavioral phenotypes of epileptic seizures, whereas TMEM25 downregulation exerted the opposite effect (Zhang et al. 2019). TMEM25 inhibits monomeric epidermal growth factor receptor (EGFR)-mediated STAT3 activation in the basal state to suppress triple-negative breast cancer progression (Bi et al. 2023). In neurons, TMEM25 modulates the degradation of the NMDA receptor GRIN2B subunit. Thus, TMEM25 regulates neuronal excitability (An et al. 2023). TMEM25 is a Par3-binding protein that attenuates claudin assembly during tight junction development (Kamakura et al. 2024).
Example: TMEM25 of Homo sapiens
Protein: TMEM25 (Q86YD3) - Transmembrane protein 25 - Homo sapiens (Human) - 1 TMS - Late endosome

8.A.23.3.2  TMEM25-like protein, isoform X3 of 169 aas and 1 TMS.
Example: TMEM25 of Pteropus alecto
Protein: XP_024902250.1 - transmembrane protein 25-like isoform X3 - Pteropus alecto - 1 TMS

8.A.23.3.3  TMEM25 protein of 279 aas and 1 TMS. It may be an incomplete sequence.
Example: TMEM25 of Neopelma chrysocephalum (saffron-crested tyrant-manakin)
Protein: XP_027555443.1 - transmembrane protein 25 isoform X18 - Neopelma chrysocephalum - 1 TMS

8.A.23.4.1  Intercellular adhesion molecule 1, ICAM-1 or ICAM1, of 532 aas and 2 TMSs, N- and C-terminal. During leukocyte trans-endothelial migration, ICAM1 engagement promotes the assembly of endothelial apical cups (Hayashi et al. 2001; van Buul et al. 2007). STAT3-dependent transcriptional regulation of ICAM-1, an endothelial transmembrane protein, regulates vascular permeability in endothelial cells (Wang et al. 2020). Martin et al. 2023 reviewed the role of ICAM-1 during both autoimmunity and islet graft rejection to understand the mechanism(s) leading to islet beta-cell death and dysfunction that results from insufficient circulating quantities of insulin to control glucose homeostasis.
Example: ICAM1 of Homo sapiens
Protein: ICAM1 (P05362) - Intercellular adhesion molecule 1 - Homo sapiens (Human) - 1 TMS - Membrane / Single-pass type I membrane protein

8.A.23.4.2  Vascular cell adhesion protein 1-like protein of 677 aas and probably two TMSs, N- and C-terminal.
Example: Vascular cell adhesion protein 1 of Bufo bufo (common toad)
Protein: XP_040271895.1 - vascular cell adhesion protein 1-like - Bufo bufo

8.A.23.4.3  Hemicentin-1 of 590 aas and possibly two TMSs, one N-terminal and one near the C-terminus of the protein. Hemicentins are conserved extracellular matrix proteins discovered in Caenorhabditis elegans, with orthologs in all vertebrate species including humans (Vogel et al. 2006).
Example: Hemicentin 1 of Sander lucioperca (pikeperch)
Protein: XP_035852937.1 - hemicentin-1 - Sander lucioperca

8.A.23.5.1  Programmed cell death 1 ligand 1, PDL1, CD274, B7H1, PDCD1L1, or PDCD1LG1, of 290 aas and 2 TMSs, one N-terminal and one C-terminal. It plays a role in induction of immune tolerance to self. It plays a critical role in induction and maintenance of immune tolerance to self (Freeman et al. 2000, Burr et al. 2017, Mezzadra et al. 2017). As a ligand for the inhibitory receptor PDCD1/PD-1, it modulates the activation threshold of T-cells and limits T-cell effector responses. Several forms of PD-L1 exist expressed on the plasma membrane (mPD-L1), at the surface of secreted cellular exosomes (exoPD-L1), in cell nuclei (nPD-L1), or as a circulating, soluble protein (sPD-L1) (Bailly et al. 2021). The membrane, exosomal and soluble forms of PD-L1 are parts of the highly dynamic PD-1/PD-L1 signaling pathway. PD-L1 translocation to the plasma membrane enables tumor immune evasion through MIB2 ubiquitination (Yu et al. 2023).
Example: PD-L1 of Homo sapiens
Protein: CD274 (Q9NZQ7) - Programmed cell death 1 ligand 1 - Homo sapiens (Human) - 2 TMS - Endomembrane system / Single-pass type I membrane protein

8.A.23.5.2  V-set domain-containing T-cell activation inhibitor 1 of 282 aas and 2 TMSs, N- and C-terminal.
Example: V-set domain containing protein of Pteropus giganteus (Indian flying fox)
Protein: XP_039697251.1 - V-set domain-containing T-cell activation inhibitor 1 - Pteropus giganteus - 3 TMS

8.A.23.5.3  Butyrophilin-like protein 2 of 487 aas and 2 TMSs, N- and C-terminal.
Example: Butyrophilin of Lynx canadensis (canadian lynx)
Protein: XP_032449198.1 - butyrophilin-like protein 2 - Lynx canadensis - 2 TMS